Organism: Dinoroseobacter shibae (strain DSM 16493 / NCIMB 14021 / DFL 12)

Sub-pathway: malonyl-CoA from acetyl-CoA
Step 1 of 1: Acetyl-coenzyme A carboxylase carboxyl transferase subunit beta, gene accD (Dshi_0131), UniProt A8LKN7, EC 2.1.3.15
  N(6)-carboxybiotinyl-L-lysyl-[protein] + acetyl-CoA = N(6)-biotinyl-L-lysyl-[protein] + malonyl-CoA [RHEA:54728]
  Cofactors: Zn(2+)
  Location: Cytoplasm
  Function: Component of the acetyl coenzyme A carboxylase (ACC) complex. Biotin carboxylase (BC) catalyzes the carboxylation of biotin on its carrier protein (BCCP) and then the CO(2) group is transferred by the transcarboxylase to acetyl-CoA to form malonyl-CoA.
  Evidence for the pathway: by sequence model

Pathway: malonyl-CoA biosynthesis (lipid metabolism) in Dinoroseobacter shibae (strain DSM 16493 / NCIMB 14021 / DFL 12).
